dTDP-5-dimethyl-L-lyxose:NAD+ 4-oxidoreductase
KEGG reaction R10459

Equation:
dTDP-4-oxo-5-C-methyl-L-rhamnose + NADH + H+ <=> dTDP-5-dimethyl-L-lyxose + NAD+

Compounds:
  NAD+ (C00003, C21H28N7O14P2)
  NADH (C00004, C21H29N7O14P2)
  H+ (C00080, H)
  dTDP-4-oxo-5-C-methyl-L-rhamnose (C11460, C17H26N2O15P2)
  dTDP-5-dimethyl-L-lyxose (C12481, C17H28N2O15P2)

Substrate-product pairs:
  NAD+ / NADH (RC00001)
  dTDP-4-oxo-5-C-methyl-L-rhamnose / dTDP-5-dimethyl-L-lyxose (RC00261)

Pathways:
  Polyketide sugar unit biosynthesis (map00523)
  Metabolic pathways (map01100)
  Biosynthesis of secondary metabolites (map01110)
  Biosynthesis of nucleotide sugars (map01250)

Modules:
  dTDP-beta-L-noviose biosynthesis (M00795)

Enzymes:
  (EC 1.1.1.-)

Orthologs:
  dTDP-4-keto-6-deoxyhexose reductase (novS, K17625)

Comment:
  4-ketoreductase, NovS CloS CouS
